L-tryptophan degradation via kynurenine pathway: steps and enzymes across species

Class: Amino-acid degradation. Curated in 119 organisms.

Sub-pathway: L-kynurenine from L-tryptophan
Step 1 of 2:
- Tryptophan 2,3-dioxygenase (EC 1.13.11.11), 92 proteins: L-tryptophan + O2 = N-formyl-L-kynurenine
- Indoleamine 2,3-dioxygenase 2 (EC 1.13.11.-), 3 proteins: L-tryptophan + O2 = N-formyl-L-kynurenine
- Indoleamine 2,3-dioxygenase 1 (EC 1.13.11.52), 1 protein: D-tryptophan + O2 = N-formyl-D-kynurenine; L-tryptophan + O2 = N-formyl-L-kynurenine
- Tryptophan 2,3-dioxygenase A (EC 1.13.11.11), 1 protein: L-tryptophan + O2 = N-formyl-L-kynurenine
- Tryptophan 2,3-dioxygenase B (EC 1.13.11.11), 1 protein: L-tryptophan + O2 = N-formyl-L-kynurenine
- Tryptophan 2,3-dioxygenase 1 (EC 1.13.11.11), 1 protein: L-tryptophan + O2 = N-formyl-L-kynurenine
- Tryptophan 2,3-dioxygenase 2 (EC 1.13.11.11), 1 protein: L-tryptophan + O2 = N-formyl-L-kynurenine
Step 2 of 2:
- Kynurenine formamidase (EC 3.5.1.9), 66 proteins: N-formyl-L-kynurenine + H2O = L-kynurenine + formate + H(+)
